Organism: Escherichia coli (strain K12 / MC4100 / BW2952)

Sub-pathway: CMP-3-deoxy-D-manno-octulosonate from 3-deoxy-D-manno-octulosonate and CTP
Step 1 of 1: 3-deoxy-manno-octulosonate cytidylyltransferase, gene kdsB (BWG_0770), UniProt C4ZQ44, EC 2.7.7.38
  3-deoxy-alpha-D-manno-oct-2-ulosonate + CTP = CMP-3-deoxy-beta-D-manno-octulosonate + diphosphate [RHEA:23448]
  Location: Cytoplasm
  Function: Activates KDO (a required 8-carbon sugar) for incorporation into bacterial lipopolysaccharide in Gram-negative bacteria.
  Evidence for the pathway: by sequence model

Pathway: CMP-3-deoxy-D-manno-octulosonate biosynthesis (nucleotide-sugar biosynthesis) in Escherichia coli (strain K12 / MC4100 / BW2952).
